Organism: Homo sapiens
Source: CollecTRI2 (part 3 of 3)
Regulator class: DNA-binding transcription factor
Content: signed links from curated resources and from text mining of abstracts (ExTRI2); counts in brackets are statements of an increase or a decrease

Repressed targets, continued:
- FOSL1: ExTRI2; PMID 22905243
- FOXO1: ExTRI2 (1 up, 1 down); PMID 16985262, 33772142
- FSHB: ExTRI2; PMID 17592024
- FST: ExTRI2, NTNU Curated (2 up, 1 down); PMID 17592024
- G6PC1: ExTRI2, NTNU Curated (6 up, 1 down); PMID 21081500
- GATA3: ExTRI2 (0 up, 2 down); PMID 19799960, 12900517
- GCG: ExTRI2; PMID 25576393
- GDF15: ExTRI2 (1 up, 1 down); PMID 27320917, 31163275, 19357976, 22950499
- GLS: ExTRI2; PMID 27466601
- GLS2: ExTRI2 (0 up, 3 down); PMID 27466601
- GNMT: ExTRI2; PMID 15226431
- GNRHR: ExTRI2; PMID 17592024
- GPT: ExTRI2, NTNU Curated (4 up, 2 down); PMID 18455211, 27430334, 36870486, 27853831, 25501545
- GSK3B: ExTRI2, NTNU Curated; PMID 15716483, 21613824
- GSR: ExTRI2 (0 up, 2 down); PMID 23542920
- GSTP1: ExTRI2, NTNU Curated (0 up, 2 down); PMID 7585603
- HAS1: ExTRI2; PMID 37975541
- HGF: ExTRI2; PMID 11375907
- HIF1A: ExTRI2 (2 up, 7 down); PMID 33272734, 15051727, 22932900, 29892758, 32963130, 34520103, 24845641, 37452099
- HK2: ExTRI2; PMID 37963015
- HLF: ExTRI2; PMID 32289442
- HMGB1: ExTRI2; PMID 27563308
- HMGCR (3-hydroxy-3-methylglutaryl-CoA reductase): ExTRI2, GEREDB (7 up, 5 down); PMID 20042322, 32822737, 35504394, 23417480, 19960455, 18773970, 11254743, 20110263 and 6 more
- HMGCS1: ExTRI2, DoRothEA_A (1 up, 1 down); PMID 35504394, 19960455, 16020918, 12388208, 20110263, 30905023, 23567314
- HNF4A: ExTRI2 (2 up, 2 down); PMID 10744771, 21618160, 15998575, 33422545, 34335746
- HOXA5: ExTRI2; PMID 32534105
- HSD11B1: ExTRI2 (0 up, 3 down); PMID 11118287, 15613680
- HSD11B2: ExTRI2; PMID 24169559
- HSP90B1: ExTRI2; PMID 11062016, 27482818
- HSPA5: ExTRI2; PMID 27482818
- IAPP: ExTRI2 (0 up, 2 down); PMID 37806486
- ICAM1: ExTRI2, GEREDB, NTNU Curated (12 up, 13 down); PMID 18981151, 17610002, 11390509, 31499122, 19534718, 25627546, 23701370, 27547125 and 7 more
- ID2: ExTRI2 (1 up, 1 down); PMID 22701468
- IFI27: ExTRI2 (1 up, 1 down); PMID 27499259, 37305395
- IFNG: ExTRI2, GEREDB, NTNU Curated (1 up, 11 down); PMID 14580308, 17981503, 12816998, 26491197, 16763063, 11934839, 29448959, 22647601 and 2 more
- IGFBP1: ExTRI2, TRRUST, NTNU Curated (1 up, 2 down); PMID 20110263, 17062566, 31163275, 27320917, 11735249, 27495989, 12659874
- IL12B: ExTRI2; PMID 28673093, 15968640
- IL15: ExTRI2 (1 up, 1 down); PMID 28082284, 29448959
- IL17A: ExTRI2, GEREDB (0 up, 6 down); PMID 17981503, 37928539, 30557558, 32421906
- IL18: ExTRI2 (1 up, 4 down); PMID 18660453, 28082284, 33930247, 31402171
- IL1B: ExTRI2 (4 up, 10 down); PMID 23144166, 18710415, 19039651, 16501055, 15860574, 37759496, 30597991, 16764943 and 3 more
- IL23A: ExTRI2; PMID 32421906
- IL6: ExTRI2, TRRUST, CytReg, GEREDB, NTNU Curated (8 up, 51 down); PMID 15001458, 10542237, 18325987, 11007963, 16778793, 19039651, 11459775, 32005522 and 37 more
- IL6R: ExTRI2, TRRUST, GEREDB (1 up, 2 down); PMID 14764586, 12198646
- ISG15 (ISG15 ubiquitin like modifier): ExTRI2 (1 up, 2 down); PMID 14976045
- ITGB5: GEREDB; PMID 12456495
- ITPR3 (inositol 1,4,5-trisphosphate receptor type 3): ExTRI2; PMID 22966226
- JUN: ExTRI2, GEREDB (0 up, 4 down); PMID 15838301, 10542237, 17360982, 18754816, 17261635, 17575397
- KCNIP2: ExTRI2, GEREDB (1 up, 1 down); PMID 18482733
- KCNJ8 (potassium inwardly rectifying channel subfamily J member 8): ExTRI2; PMID 23500542
- KDR: ExTRI2, GEREDB, NTNU Curated (0 up, 9 down); PMID 15828227, 14684628, 21046127
- KISS1: ExTRI2; PMID 32307816
- KLF11: ExTRI2; PMID 19710929, 23329136
- LACC1: ExTRI2; PMID 37976692
- LAMP1: ExTRI2; PMID 27613402
- LCN2: ExTRI2 (1 up, 1 down); PMID 12614196, 26449539
- LEP: ExTRI2, NTNU Curated (1 up, 11 down); PMID 15764598, 21598253, 12355324, 11723064, 19039651, 15114521, 17511960, 10753628 and 2 more
- LGR5: ExTRI2 (1 up, 1 down); PMID 36168631, 36055192
- LPA: ExTRI2 (2 up, 1 down); PMID 12023905, 15837165
- LRP2: ExTRI2, NTNU Curated (7 up, 2 down); PMID 21311715
- LRP6: ExTRI2 (0 up, 2 down); PMID 27543085
- LTF: ExTRI2 (1 up, 1 down); PMID 12151626
- MAP1LC3A: ExTRI2 (1 up, 1 down); PMID 28586153, 35224041
- MAPK14: ExTRI2; PMID 15838320, 35227068
- MCL1: ExTRI2; PMID 18403868
- MDM2: ExTRI2; PMID 19103650
- MFN1: ExTRI2; PMID 37328648
- MIR199A2: ExTRI2 (1 up, 1 down); PMID 25389292
- MIR34A: ExTRI2; PMID 36219352
- MIR454: ExTRI2 (1 up, 1 down); PMID 26460070
- MIRLET7C: GEREDB; PMID 18006136, 17438130
- MITF: ExTRI2 (0 up, 2 down); PMID 20043140
- MMP1: ExTRI2 (1 up, 1 down); PMID 27611371, 22903535, 25496486, 33777129, 30955220, 21458577
- MMP12 (matrix metallopeptidase 12): ExTRI2, DoRothEA_A (0 up, 4 down); PMID 18823978
- MMP13: ExTRI2 (0 up, 2 down); PMID 32092288, 25501545, 21458577
- MMP2: ExTRI2 (1 up, 1 down); PMID 23889688, 17353509
- MMP9: ExTRI2, TRRUST, GEREDB, DoRothEA_A (3 up, 24 down); PMID 21840940, 17077283, 19576184, 21790722, 27173350, 12093797, 24386831, 19135132 and 7 more
- MPO: ExTRI2, NTNU Curated (2 up, 2 down); PMID 16956579, 16317386
- MSTN: ExTRI2; PMID 21304067
- MTTP: ExTRI2, NTNU Curated (5 up, 2 down); PMID 15537571, 30369486, 21354252
- MUC5AC: ExTRI2; PMID 30061200
- MYB (MYB proto-oncogene, transcription factor): ExTRI2; PMID 12649303
- NAMPT: ExTRI2, NTNU Curated (2 up, 1 down); PMID 24930994, 20392873
- NDUFA1 (NADH:ubiquinone oxidoreductase subunit A1): ExTRI2; PMID 26869356
- NDUFA10 (NADH:ubiquinone oxidoreductase subunit A10): ExTRI2 (0 up, 2 down); PMID 36108438, 26869356
- NDUFA5: ExTRI2; PMID 26869356
- NDUFB7: ExTRI2; PMID 26869356
- NFATC4: ExTRI2 (1 up, 2 down); PMID 22198280, 23518069, 25090113
- NLRP3 (NLR family pyrin domain containing 3): ExTRI2; PMID 36009057, 11007963
- NOS2: ExTRI2, GEREDB, NTNU Curated (6 up, 16 down); PMID 12093797, 17891158, 17492134, 15539630, 15950726, 11890746, 12191966, 16943204 and 15 more
- NOX4: ExTRI2 (0 up, 2 down); PMID 25108226, 27543085
- NPC1L1: ExTRI2, NTNU Curated (9 up, 2 down); PMID 16414355, 20953676, 17726195, 30229515
- NPPB: ExTRI2 (1 up, 1 down); PMID 22198280, 16456235
- NR0B2: ExTRI2; PMID 30352267
- NR3C1: ExTRI2 (0 up, 4 down); PMID 20193367, 18267115, 35476174
- NRF1 (nuclear respiratory factor 1): ExTRI2; PMID 31602208, 27738421, 31430204
- NUP62: ExTRI2 (0 up, 2 down); PMID 35224041, 30729704, 37689723
- ORM1: ExTRI2, GEREDB, NTNU Curated (0 up, 8 down); PMID 15661831, 9730905
- P4HB: ExTRI2 (0 up, 2 down); PMID 24944524
- PASK: ExTRI2; PMID 35011564
- PCK2: ExTRI2 (1 up, 1 down); PMID 23353867, 26923628, 20454521, 27490779
- PCSK9: ExTRI2, GEREDB (1 up, 4 down); PMID 16794006, 18245819, 28546220, 35337067, 34867013
- PDGFB: ExTRI2; PMID 21060209
- PDGFRB: ExTRI2; PMID 25501545
- PDK1: ExTRI2, NTNU Curated (1 up, 1 down); PMID 23867003, 17669420, 12663261, 24925061
- PDPK1: ExTRI2; PMID 23867003
- PDZK1: ExTRI2, GEREDB, NTNU Curated (1 up, 2 down); PMID 18955051, 28223944
- PECR: ExTRI2; PMID 35367536
- PES1: ExTRI2; PMID 35290477
- PGK1: ExTRI2; PMID 36396101
- PIK3AP1: ExTRI2; PMID 37644011
- PKLR: ExTRI2, GEREDB, NTNU Curated (1 up, 3 down); PMID 16644726, 10787435, 17299084, 10419152
- PLD2: ExTRI2; PMID 26493292
- PMAIP1: ExTRI2 (1 up, 1 down); PMID 14764586
- PNPLA3: ExTRI2; PMID 28264426
- POMC: ExTRI2 (1 up, 1 down); PMID 21873987, 28190775
- POR (cytochrome p450 oxidoreductase): ExTRI2 (1 up, 1 down); PMID 12623126, 26449539
- POTED: ExTRI2; PMID 17070643
- PPA1: ExTRI2; PMID 15226431
- PPARD: ExTRI2 (2 up, 2 down); PMID 37556076, 37482320, 19483106, 29031063, 36276446, 10844002, 22683888, 16038868 and 1 more
- PPM1D: ExTRI2; PMID 15226431
- PRMT6: ExTRI2; PMID 31154022
- PRRT2: ExTRI2; PMID 17451602
- PSMD10: ExTRI2 (0 up, 2 down); PMID 29636686
- PTAFR: ExTRI2, GEREDB, NTNU Curated (0 up, 6 down); PMID 11171098
- PTGS2: ExTRI2, TRRUST, GEREDB, NTNU Curated, DoRothEA_A (29 up, 24 down); PMID 11412039, 11840453, 11578780, 11007963, 20022932, 11971025, 12388637, 18648741 and 25 more
- RELA: ExTRI2 (1 up, 2 down); PMID 23867003, 10542237
- RETN: ExTRI2, NTNU Curated (2 up, 2 down); PMID 15130511, 12190998, 16740970, 12504108, 12437985
- RPS14: NTNU Curated (0 up, 2 down); PMID 7784444, 8663275
- SDC1 (syndecan 1): ExTRI2, NTNU Curated (2 up, 1 down); PMID 18450755, 18413760, 25501545
- SDHD: ExTRI2; PMID 26869356
- SDS: ExTRI2 (0 up, 2 down); PMID 25576393, 33422545
- SELE: ExTRI2, NTNU Curated (0 up, 5 down); PMID 10964678, 18710415
- SEMA6B: ExTRI2 (0 up, 2 down); PMID 21468610, 16525649, 15177567
- SKA2: ExTRI2 (1 up, 1 down); PMID 26460070
- SLC10A1: ExTRI2 (0 up, 2 down); PMID 18703564, 29175453
- SLC12A3: ExTRI2; PMID 35245523
- SLC16A13 (solute carrier family 16 member 13): ExTRI2; PMID 17978498
- SLC1A2: ExTRI2 (0 up, 2 down); PMID 28323206, 21826699
- SLC23A1: ExTRI2; PMID 17978498
- SLC25A24: ExTRI2; PMID 30511962
- SLC2A1: ExTRI2 (0 up, 8 down); PMID 27918085, 31539552, 37963015, 11734553
- SLC7A1 (solute carrier family 7 member 1): ExTRI2 (0 up, 2 down); PMID 22055503
- SLCO1A2: ExTRI2; PMID 29175453, 11752118
- SLCO1B1: ExTRI2; PMID 29175453
- SMPD2: ExTRI2; PMID 18024222
- SOCS3: ExTRI2 (4 up, 2 down); PMID 31273781, 29498526, 22297301
- SPP1: ExTRI2, GEREDB, NTNU Curated (1 up, 17 down); PMID 17360982, 26073326, 36509903, 31208164, 31911663, 19926086
- SREBF1: ExTRI2, TFactS, GEREDB, NTNU Curated (7 up, 11 down); PMID 1273033, 12730331, 21540177, 24926685, 33378712, 28264426, 21609322, 27270405 and 11 more
- SREBF2: ExTRI2, TRRUST (3 up, 4 down); PMID 16946405, 35504394, 18773970, 14654352, 18486101, 17126302
- STAT1: ExTRI2; PMID 15891579, 21262334, 19960455
- STAT3 (signal transducer and activator of transcription 3): ExTRI2 (1 up, 1 down); PMID 30557558, 23160450
- STAT5B (signal transducer and activator of transcription 5B): ExTRI2, NTNU Curated; PMID 21542777, 12869640
- SULT1E1: ExTRI2, NTNU Curated (0 up, 2 down); PMID 23685729, 22693540
- TBX21: ExTRI2 (2 up, 4 down); PMID 12816998, 14580308, 19799960
- TERT: ExTRI2, GEREDB, NTNU Curated (0 up, 3 down); PMID 18818403
- TF: ExTRI2; PMID 9361824
- TGFB1: ExTRI2, GEREDB, NTNU Curated (3 up, 12 down); PMID 12573136, 23046570, 27173350, 25343824, 28498479, 23804447, 19782605, 17140817
- TGM1: ExTRI2 (1 up, 1 down); PMID 23947677, 11348458
- THBS1: ExTRI2 (1 up, 1 down); PMID 35371629, 17327920
- THRSP: ExTRI2 (0 up, 6 down); PMID 8663275, 7784444, 9341113, 9361824, 10419152
- TIMP1: ExTRI2; PMID 20981144
- TKT: ExTRI2; PMID 8663275
- TLR3 (toll like receptor 3): ExTRI2; PMID 26449539
- TLR4: ExTRI2, GEREDB (1 up, 10 down); PMID 19576184, 37719375, 25881202, 24717912, 32698143, 36009057, 19039651
- TMPRSS11D: ExTRI2; PMID 27853831
- TNF: ExTRI2, GEREDB, NTNU Curated (7 up, 43 down); PMID 19640904, 10377130, 15669179, 11009565, 15891579, 17260462, 19225884, 19039651 and 34 more
- TNFRSF11B: ExTRI2; PMID 33272734
- TNFRSF4: ExTRI2 (0 up, 2 down); PMID 29795285
- TP53: ExTRI2 (2 up, 1 down); PMID 23867003, 27499259, 30955220
- TRH: ExTRI2 (1 up, 1 down); PMID 35703725
- TSHB: ExTRI2 (1 up, 4 down); PMID 23255496
- TSPO: ExTRI2, GEREDB (0 up, 3 down); PMID 12072389
- TTR: ExTRI2; PMID 9020034
- TUBA1B: ExTRI2, TRRUST, DoRothEA_A; PMID 23029400
- TXNIP: ExTRI2, TRRUST, NTNU Curated (1 up, 2 down); PMID 18848838, 18288265, 36533672, 17579352
- TYR: ExTRI2 (0 up, 3 down); PMID 20043140
- UGDH: ExTRI2, NTNU Curated (1 up, 2 down); PMID 16292757
- UQCRH: ExTRI2; PMID 26869356
- VCAM1 (vascular cell adhesion molecule 1): ExTRI2, GEREDB, NTNU Curated (8 up, 19 down); PMID 10377075, 17434475, 16115476, 11007963, 11459775, 18755353, 19534718, 25627546 and 10 more
- VDR: ExTRI2; PMID 7629123
- VMP1: GOA; PMID 21636785

Targets with no sign in the literature, given a positive sign by the database's default rules (195):
- ABCB1: ExTRI2, NTNU Curated; PMID 24122873, 27193034
- ABCC3 (ATP binding cassette subfamily C member 3): ExTRI2; PMID 16467456
- ABCD1 (ATP binding cassette subfamily D member 1): ExTRI2; PMID 15489218
- ACACA: ExTRI2; PMID 37759171, 33184849, 17299084
- ACE: ExTRI2, GEREDB; PMID 20613959
- ACOT4 (acyl-CoA thioesterase 4): ExTRI2; PMID 23967086, 16141203, 21161181
- ACOT6: ExTRI2; PMID 17613526
- ACOT8: ExTRI2; PMID 16141203
- ACOX2: ExTRI2, DoRothEA_A; PMID 37556076
- ACSBG1: ExTRI2; PMID 32381429
- ACSL4: ExTRI2; PMID 31357780, 36147466, 12147264
- ACSS2: ExTRI2; PMID 19276534
- ADAMTS5: ExTRI2; PMID 30729704
- ADRB3 (adrenoceptor beta 3): ExTRI2; PMID 32404366
- ADSS2 (adenylosuccinate synthase 2): NTNU Curated; PMID 24164426
- AGPAT2 (1-acylglycerol-3-phosphate O-acyltransferase 2): ExTRI2; PMID 34756920
- AGTR1 (angiotensin II receptor type 1): GEREDB; PMID 20613959
- AHNAK: ExTRI2; PMID 35027921
- AIP (AHR interacting HSP90 co-chaperone): TFactS
- AKR1C3: ExTRI2; PMID 24287039
- APOC2: ExTRI2, NTNU Curated; PMID 9226459, 9888873
- APOM: ExTRI2; PMID 16542871
- AQP4: ExTRI2; PMID 27926792
- AQP8: ExTRI2; PMID 15735429
- AR: ExTRI2; PMID 31741264
- ATM: ExTRI2; PMID 22309242
- AURKAIP1: TFactS
- BAAT: ExTRI2; PMID 15026425
- BCAR3: ExTRI2; PMID 28458685
- CALR: ExTRI2, NTNU Curated; PMID 18765291, 35027921
- CCL3: ExTRI2; PMID 24402297
- CCNT1: ExTRI2; PMID 14522898
- CDH5: ExTRI2; PMID 37474902
- CDS2: ExTRI2; PMID 14594999
- CEP350 (centrosomal protein 350): ExTRI2; PMID 32507013
- CGB3: TRRUST; PMID 11564716
- CHIA: ExTRI2; PMID 37111378, 31440258
- CIC: NTNU Curated; PMID 22249025
- CITED1: ExTRI2; PMID 15051727
- CITED2: ExTRI2, TFactS; PMID 15051727
- COX8A: ExTRI2; PMID 25869607
- CPS1: ExTRI2; PMID 26168851
- CRAT (carnitine O-acetyltransferase): ExTRI2; PMID 24962334
- CSTA: ExTRI2; PMID 22903535
- CXCL1: ExTRI2; PMID 25828101
- CYP2S1: ExTRI2; PMID 32385743
- CYP4F3: ExTRI2; PMID 26582990, 15350604, 29527807
- CYP4V2: ExTRI2; PMID 28729181
- DDOST: ExTRI2; PMID 35173766
- DEAF1: ExTRI2; PMID 36246583
- DMKN: ExTRI2; PMID 27845041
- DOCK4: ExTRI2; PMID 37213709, 33613670
- DR1: ExTRI2; PMID 10744771, 8530345, 9144402
- DUT: ExTRI2; PMID 8910358
- ECHS1: ExTRI2; PMID 25478210
- EDDM3B: ExTRI2; PMID 11370670
- EMX2: ExTRI2; PMID 27926792
- EPHX2: ExTRI2; PMID 29960002, 31823010, 12687617
- ESR2: ExTRI2; PMID 27470296
- ETFB: ExTRI2; PMID 18288265
- ETFDH: ExTRI2, NTNU Curated; PMID 18288265
- FAM3A: NTNU Curated; PMID 23562554
- FBXO32: ExTRI2; PMID 23041501
- FCER1A (Fc epsilon receptor Ia): ExTRI2; PMID 12237101
- FDFT1: ExTRI2; PMID 20110263
- FGF19: ExTRI2; PMID 21574752
- FLT3: ExTRI2; PMID 35546300
- FMO1: ExTRI2; PMID 37553313
- FMO5: ExTRI2; PMID 33413501
- FOXO3: ExTRI2; PMID 22076434
- FSHR: ExTRI2, NTNU Curated; PMID 23358192
- GHITM: ExTRI2; PMID 37213709
- GIT1 (GIT ArfGAP 1): ExTRI2; PMID 33549947
- GPA33: ExTRI2, NTNU Curated; PMID 19551868
- GPD2: ExTRI2; PMID 15232616
- GPHB5: ExTRI2; PMID 30181212
- GPIHBP1: ExTRI2; PMID 18787041, 22622461, 26593707
- GPT2: NTNU Curated; PMID 18455211
- HAAO: ExTRI2; PMID 12384451
- HADH: ExTRI2; PMID 30680004, 26694920
- HADHA: ExTRI2; PMID 29879903, 21430558, 26168851
- HADHB (hydroxyacyl-CoA dehydrogenase trifunctional multienzyme complex subunit beta): ExTRI2; PMID 29879903
- HCAR1 (hydroxycarboxylic acid receptor 1): ExTRI2; PMID 19633298
- HLA-E: NTNU Curated; PMID 11861426
- HMGA2: ExTRI2; PMID 34284697
- HMGCL: ExTRI2; PMID 19960455
- HOXA1: ExTRI2; PMID 22693540
- HSD3B1: ExTRI2; PMID 25371531
- HSDL2: ExTRI2; PMID 33613670
- HSP90AA1: ExTRI2; PMID 35227068
- HSP90AB1: TFactS
- HSPA12A: ExTRI2; PMID 30742088
- IDI2: ExTRI2; PMID 17202134
- IL22: ExTRI2; PMID 27183583
- ILK: ExTRI2; PMID 35481240
- INSIG2: ExTRI2; PMID 24940994
- IRF4: ExTRI2; PMID 24627105
- ITGAV: ExTRI2; PMID 30181212
- KCNJ11: ExTRI2; PMID 28190775
- KDM6B: ExTRI2; PMID 36551797
- KL: ExTRI2; PMID 18547997
- KLF10: ExTRI2; PMID 19710929
- LEPR: ExTRI2; PMID 22214336
- LHX8: ExTRI2; PMID 20471959
- LPIN1 (lipin 1): ExTRI2; PMID 20110263, 30680004, 35149744
- LRG1: ExTRI2; PMID 31830829
- MAN1A2: ExTRI2; PMID 27920474
- MAP3K8: ExTRI2; PMID 19710929
- MAPT: ExTRI2; PMID 22922230
- MAT2A: ExTRI2, NTNU Curated; PMID 22271545
- MBP: TFactS
- MCPH1: ExTRI2; PMID 25390336
- MEOX1: ExTRI2; PMID 33132907
- MIR101-1: ExTRI2; PMID 21914226
- MIR125A: ExTRI2; PMID 21914226
- MIR145: ExTRI2, NTNU Curated; PMID 24631504
- MIR203B: ExTRI2; PMID 21914226
- MIR206: ExTRI2; PMID 20471959
- MIR301A (microRNA 301a): ExTRI2; PMID 26460070
- MIR378A: ExTRI2; PMID 21914226
- MIR518D: ExTRI2; PMID 33123597
- MOXD1: ExTRI2; PMID 38042280
- MSMO1: ExTRI2; PMID 20110263
- MTOR: ExTRI2; PMID 23228666
- MYF5: ExTRI2; PMID 20471959
- MYH7: ExTRI2; PMID 22237054
- MYL11: ExTRI2; PMID 20471959
- MYL3: ExTRI2; PMID 20471959
- MYOD1: ExTRI2; PMID 20471959
- MYOG: ExTRI2; PMID 20471959
- NCOR2: ExTRI2; PMID 31830829
- NEDD4: ExTRI2; PMID 31423749
- NELFB: ExTRI2; PMID 24656816
- NOS1: ExTRI2; PMID 9670978
- NQO1: ExTRI2; PMID 22461449
- NR1H2: ExTRI2; PMID 29321595
- NTRK2: ExTRI2; PMID 37626746, 27926792
- OCLN: ExTRI2; PMID 37474902, 19556362
- OSTN (osteocrin): ExTRI2; PMID 37737929
- PCAT4 (prostate cancer associated transcript 4): ExTRI2; PMID 17468839
- PCTP: ExTRI2, NTNU Curated; PMID 18288265, 20045742, 20338778
- PDHB: ExTRI2; PMID 20002497
- PDK3: ExTRI2, NTNU Curated; PMID 17669420
- PIN4: ExTRI2; PMID 31472226
- PLG: ExTRI2; PMID 15837165
- PLIN3: ExTRI2; PMID 27591312
- PLPP1: ExTRI2, NTNU Curated; PMID 24955089
- POF1B: ExTRI2; PMID 38107572
- PPARGC1B: ExTRI2; PMID 24147098, 27738421
- PPIG: ExTRI2; PMID 27036855
- PPP3CA (protein phosphatase 3 catalytic subunit alpha): ExTRI2; PMID 34387904
- PRKAA2 (protein kinase AMP-activated catalytic subunit alpha 2): ExTRI2; PMID 37463638
- PRKAB1: ExTRI2; PMID 20814441
- PTPRF (protein tyrosine phosphatase receptor type F): NTNU Curated; PMID 12790802
- RAB30: ExTRI2; PMID 28774777
- RARRES1: ExTRI2; PMID 30557378
- REG1B: ExTRI2; PMID 27183583
- RETNLB: ExTRI2; PMID 31440258
- RGS5: ExTRI2, NTNU Curated; PMID 22962432, 26041705
- RXRB: ExTRI2; PMID 35957896
- SAA2: ExTRI2; PMID 11798191
- SCD5 (stearoyl-CoA desaturase 5): ExTRI2; PMID 22903535
- SEL1L: ExTRI2; PMID 33592335
- SLC1A3: ExTRI2; PMID 33959021
- SLC3A1: ExTRI2; PMID 32873097
- SLC40A1: NTNU Curated; PMID 15537571
- SORBS1: ExTRI2; PMID 22903535
- SOX9: ExTRI2; PMID 34505013
- STAT5A: ExTRI2, TRRUST; PMID 21542777
- SYVN1: ExTRI2; PMID 33592335
- TCF20: ExTRI2; PMID 28458685
- TGFBRAP1: NTNU Curated; PMID 20466759
- TGM2: ExTRI2; PMID 11353797
- THRB: ExTRI2; PMID 28458685
- TIMP4: ExTRI2; PMID 26597823
- TIPARP: ExTRI2; PMID 25828101
- TJP1: ExTRI2; PMID 37474902
- TNFRSF1A: ExTRI2; PMID 35481240
- TNFRSF1B: ExTRI2; PMID 25828101
- TNFSF10: ExTRI2, NTNU Curated; PMID 21846721
- TPM2: ExTRI2; PMID 20471959
- TRIB2 (tribbles pseudokinase 2): ExTRI2; PMID 28458685
- TRIM63 (tripartite motif containing 63): ExTRI2; PMID 23041501
- TRPV1: ExTRI2; PMID 34171094
- TRPV6: ExTRI2; PMID 30658033
- TSC2: ExTRI2; PMID 22693540
- TSC22D1: ExTRI2; PMID 37213709
- UGT1A3: ExTRI2; PMID 17151188, 19130183
- UGT1A4: ExTRI2; PMID 17151188
- WFIKKN2: ExTRI2; PMID 22362769
- WT1: ExTRI2; PMID 28458685
- XDH: ExTRI2; PMID 29101234
- YY1: ExTRI2; PMID 31602208
- ZIC1 (Zic family zinc finger 1): ExTRI2; PMID 20471959
- ZNF621: ExTRI2; PMID 28458685

Regulator: PPARA (peroxisome proliferator activated receptor alpha)
